S-methyl-5'-thioadenosine degradation
Source: HumanCyc, through Pathway Commons. Organism: Homo sapiens.
Genes (1): MTAP
Small molecules (6): 5'-S-methyl-5'-thioadenosine; 5'-chloroformycin; S-methyl-5-thio-alpha-D-ribose 1-phosphate(2-); Thr-Asn-His; adenine; hydrogenphosphate
Pathway Commons derived these pairs by rule from the database's reactions. Any PMIDs belong to those reactions, and may not test the pair.

Network:
Each of Thr-Asn-His, 5'-chloroformycin affects MTAP [PMID 8687427].
Each of 5'-S-methyl-5'-thioadenosine, hydrogenphosphate is consumed under control of MTAP [PMID 2543672, 3091600, 6785752, 8687427, 16000004, 22464254].
Each of 5'-S-methyl-5'-thioadenosine, hydrogenphosphate is used to produce S-methyl-5-thio-alpha-D-ribose 1-phosphate(2-), adenine [PMID 2543672, 3091600, 6785752, 16000004, 22464254].
MTAP controls production of S-methyl-5-thio-alpha-D-ribose 1-phosphate(2-), adenine [PMID 2543672, 3091600, 6785752, 8687427, 16000004, 22464254].
5'-S-methyl-5'-thioadenosine reacts with hydrogenphosphate [PMID 2543672, 3091600, 6785752, 16000004, 22464254].